Pathway: protein ubiquitination
Organism: Aspergillus niger (strain ATCC MYA-4892 / CBS 513.88 / FGSC A1513)

Class: Protein modification

Member: Probable E3 ubiquitin-protein ligase hulA, gene hulA, UniProt A2QQ28, EC 2.3.2.26
  S-ubiquitinyl-[E2 ubiquitin-conjugating enzyme]-L-cysteine + [acceptor protein]-L-lysine = [E2 ubiquitin-conjugating enzyme]-L-cysteine + N(6)-ubiquitinyl-[acceptor protein]-L-lysine.
  Location: Cytoplasm
  Function: E3 ubiquitin-protein ligase which accepts ubiquitin from an E2 ubiquitin-conjugating enzyme in the form of a thioester and then directly transfers the ubiquitin to targeted substrates. Probably involved in the regulatory network controlling carbon source utilization.
Member: Probable E3 ubiquitin ligase complex SCF subunit sconB, gene sconB, UniProt A2QCU8
  Function: Component of the SCF(sconB) E3 ubiquitin ligase complex involved in the regulation of sulfur metabolite repression, probably by mediating the inactivation or degradation of the metR transcription factor.
